Neuropeptide Y and Metabolism Syndrome: An Update on Perspectives of Clinical Therapeutic Intervention Strategies
Neuropeptide Y and Metabolism Syndrome: An Update on Perspectives of Clinical Therapeutic Intervention Strategies. Yinqiong Huang, et al. Front Cell Dev Biol. 2021;9:695623. PMC8299562, F2

Molecular Mechanism of NPY Neurons in Metabolism Regulation. In response of peripheral metabolic changes, metabolic hormones including leptin, insulin and ghrelin regulated NPY signal via JAK-STAT3, PI3K-AKT-Foxo1, IP3-CAMKK2-AMPK pathway, respectively. FGF19, fibroblast growth factor-19; growth hormone secret agogue receptor (GHSR); InsR, insulin receptor; inositol triphosphate (IP3); JAK, Janus kinase; JNK, Jun NH2-terminal kinase; LepR, leptin receptor; mammalian target of rapamycin (mTOR).

Text mining of the figure suggests these Homo sapiens genes: SOCS3, MTOR, LEPR, STAT3, EIF4E, NPY, CAMKK2, FGF19
